EC 3.4.21.61: Kexin (BRENDA) (part 2 of 3)
Reaction: Cleavage of -Lys-Arg-/- and -Arg-Arg-/- bonds to process yeast alpha-factor pheromone and killer toxin precursors

Kobayashi, H.; Takahashi, E.; Oguma, K.; Fujii, Y.; Yamanaka, H.; Negishi, T.; Arimoto-Kobayashi, S.; Tsuji, T.; Okamoto, K. Cleavage specificity of the serine protease of Aeromonas sobria, a member of the kexin family of subtilases (2006), FEMS Microbiol. Lett., 256, 165-170.
Organisms: Aeromonas sobria
Substrates and products: L-pyroglutamyl-Arg-Thr-Lys-Arg-4-methylcoumaryl-7-amide + H2O -> L-pyroglutamyl-Arg-Thr-Lys-Arg + 7-amino-4-methyl-coumarin; FRETS-25Xaa libraries as substrates. Best FRETS contains Lys at position Xaa (FRETS-25K). No cleavage of succinyl-Ala-Ala-Pro-Phe-4-methylylcoumaryl-7-amide, t-butyloxycarbonyl-Gly-Arg-Arg-4-methylylcoumaryl-7-amide, Z-His-Glu-Lys-4-methylylcoumaryl-7-amide, and t-butyloxycarbonyl-Phe-Ser-Arg-4-methylylcoumaryl-7-amide; prekallikrein -> ? (cleaved into four fragments by ASP, protein cleaved at specific sequences); t-butyloxycarbonyl-Arg-Val-Arg-Arg-4-methylcoumaryl-7-amide + H2O -> t-butyloxycarbonyl-Arg-Val-Arg-Arg + 7-amino-4-methyl-coumarin; t-butyloxycarbonyl-Glu-Lys-Lys-4-methylcoumaryl-7-amide + H2O -> t-butyloxycarbonyl-Glu-Lys-Lys + 7-amino-4-methyl-coumarin (best substrate); t-butyloxycarbonyl-Gly-Lys-Arg-4-methylcoumaryl-7-amide + H2O -> t-butyloxycarbonyl-Gly-Lys-Arg + 7-amino-4-methyl-coumarin
Subunits: monomer (1 * 65000, SDS-PAGE)
Molecular weight: 65000 Da (1 * 65000, SDS-PAGE)
Purification: by successive column chromatographies
Application: degradation (ASP preferentially cleaves the peptide bond following two basic residues, one of which is Lys, but not the bond following a single basic residue. Tertiary structure around the catalytic domain of ASP resembles, but is not identical to that of furin)
Names used: ASP

Graham, M.J.; Lemonidis, K.M.; Whipple, C.P.; Subramaniam, A.; Monia, B.P.; Crooke, S.T.; Crooke, R.M. Antisense inhibition of proprotein convertase subtilisin/kexin type 9 reduces serum LDL in hyperlipidemic mice (2007), J. Lipid Res., 48, 763-767.
Organisms: Mus musculus, Mus musculus C57BL/6
Protein: C57BL/6 mice [Mus musculus, Mus musculus C57BL/6]
Inhibitors (-): ISIS 394814 (most potent antisense oligonucleotide. Administration to high fat-fed mice for 6 weeks reduces hepatic PCSK9 mRNA levels by 92%, total cholesterol and LDL by 53% and 38%, respectively. Inhibition of PCSK9 expression results in a 2fold increase in hepatic LDLR protein levels) [Mus musculus]
Source tissue: liver [Mus musculus]
Application: medicine (antisense inhibition of PCSK9 is an attractive and novel therapeutic approach for treating hypercholesterolemia) [Mus musculus]
Names used: PCSK9 [Mus musculus]; proprotein convertase subtilisin/kexin type 9 [Mus musculus]

Careskey, H.E.; Davis, R.A.; Alborn, W.E.; Troutt, J.S.; Cao, G.; Konrad, R.J. Atorvastatin increases human serum levels of proprotein convertase subtilisin/kexin type 9 (2008), J. Lipid Res., 49, 394-398.
Organisms: Homo sapiens
Activators (+): atorvastatin (significantly increases circulating PCSK9 levels by 34% compared with baseline and placebo and decreases low density lipoprotein cholesterol levels by 42%)
Source tissue: serum
Application: medicine (PCSK9 is an attractive drug target for decreasing low density lipoprotein cholesterol levels. Addition of a PCSK9 inhibitor to statin therapy may result in even further low density lipoprotein cholesterol level decreases)
Names used: PCSK9; proprotein convertase subtilisin/kexin type 9

Jeong, H.J.; Lee, H.S.; Kim, K.S.; Kim, Y.K.; Yoon, D.; Park, S.W. Sterol-dependent regulation of proprotein convertase subtilisin/kexin type 9 expression by sterol-regulatory element binding protein-2 (2008), J. Lipid Res., 49, 399-409.
Organisms: Homo sapiens, Mus musculus
Protein: male C57B/6 mice [Mus musculus]
Activators (+): lovastatin (suppresses endogenous synthesis of sterols, increases both the proteins and mRNAs for PCSK9. 10 mM can reverse the increase of PCSK9 expression by lovastatin) [Homo sapiens]; depletion of sterols induces PCSK9 in a time-dependent manner [Homo sapiens]; PCSK9 protein and mRNA are increased by refeeding after fasting. Supplementation with 2% cholesterol in the diet prevents the increase in PCSK9 [Mus musculus]; sodium mevalonate (suppresses endogenous synthesis of sterols, PCSK9 is further increased) [Homo sapiens]; sterol-regulatory element binding protein-1 (dramatically increases the promoter activity of PCSK9) [Homo sapiens]; sterol-regulatory element binding protein-2 (dramatically increases the promoter activity of PCSK9) [Homo sapiens]; sterol-regulatory element binding protein-2 (predominantly mediates sterol-dependent regulation of PCSK9 in vivo) [Mus musculus]
Inhibitors (-): PCSK9 protein and mRNA are decreased significantly by fasting [Mus musculus]; sterol (completely blocks increase in PCSK9 mRNA by lovastatin) [Homo sapiens]
Source tissue: Hep-G2 cell [Homo sapiens]; liver [Mus musculus]
Cloning: into vector pET-21a(+) [Homo sapiens]; ligated into vector pCR2.1-Topo and subcloned into vector pET-21a(+) [Mus musculus]
Application: expression of PCSK9 is regulated by sterol at the transcriptional level in HepG2 cells and that both SREBP-1 and SREBP-2 can transcriptionally activate PCSK9 via sterol-regulatory element in its proximal promoter region in vitro [Homo sapiens]
Names used: PCSK9 [Mus musculus, Homo sapiens]; proprotein convertase subtilisin/kexin type 9 [Mus musculus, Homo sapiens]

Wheatley, J.L.; Holyoak, T. Differential P1 arginine and lysine recognition in the prototypical proprotein convertase Kex2 (2007), Proc. Natl. Acad. Sci. USA, 104, 6626-6631.
Organisms: Saccharomyces cerevisiae
Inhibitors (-): Ac-R-E-R-K-chloromethylketone (alternate binding site and resultant displacement of the scissile bond in the active site results in a decrease in the acylation rate); decanoyl-R-V-K-R-chloromethylketone; decanoyl-R-V-R-K-chloromethylketone
Ki: 0.00019 mM for decanoyl-R-V-K-R-chloromethylketone; 0.00845 mM for decanoyl-R-V-R-K-chloromethylketone
Crystal structure: Kex2 in complex with the Ac-R-E-R-K-chloromethylketone, containing a noncognate lysine at the P1 position. Secondary subsite in the S1 pocket is present, which recognizes and binds the P1 lysine in a more shallow fashion than arginine. Kex2 contains well defined subsites that have optimally arranged electrostatic charge that positions correct substrates for hydrolysis. Chemical nature of the peptidyl inhibitor has little effect on ligand positioning at the active site in the alkylated enzyme forms
Names used: Kex2; kexin; proprotein convertase Kex2

Leblond, F.; Seidah, N.G.; Precourt, L.P.; Delvin, E.; Dominguez, M.; Levy, E. Regulation of the proprotein convertase subtilisin/kexin type 9 in intestinal epithelial cells (2009), Am. J. Physiol. Gastrointest. Liver Physiol., 296, G805-G815.
Organisms: Homo sapiens
Protein: PCSK9 (Q8NBP7)
Substrates and products: low-density lipoprotein receptor -> ? (PCSK9 posttranslationally promotes the degradation of the low-density lipoprotein receptor)
Function: physiological function (PCSK9 plays a role in the small intestine)
Expression: down-regulated (cholesterol (0.1 mM) solubilized in albumin or micelles significantly downregulates PCSK9 gene (30%) and protein expression (50%) in Caco-2/15 cells. Cells treated with 25-hydroxycholesterol (0.05 mM) also display significant reduction in PCSK9 gene (37%) and protein (75%) expression. Addition of bile acids taurocholate and deoxycholate to the apical culture medium lowers PCSK9 gene expression (25%) and raises PCSK9 protein expression (30%), respectively, probably via the modulation of farnesoid X receptor); up-regulated (amounts of PCSK9 mRNA and protein in Caco-2/15 cells are associated to the regulation of 3-hydroxy-3-methylglutaryl-CoA reductase and sterol regulatory element binding protein-2 that can transcriptionally activate PCSK9 via sterol-regulatory elements located in its proximal promoter region. Depletion of cholesterol content by hydroxypropyl-beta-cyclodextrin upregulates PCSK9 transcripts (20%) and protein mass (540%), in parallel with sterol regulatory element binding protein-2 protein levels)
Source tissue: Caco-2/15 cell
Names used: PCSK9; proprotein convertase subtilisin/kexin type 9

Le May, C.; Kourimate, S.; Langhi, C.; Chetiveaux, M.; Jarry, A.; Comera, C.; Collet, X.; Kuipers, F.; Krempf, M.; Cariou, B.; Costet, P. Proprotein convertase subtilisin kexin type 9 null mice are protected from postprandial triglyceridemia (2009), Arterioscler. Thromb. Vasc. Biol., 29, 684-690.
Organisms: Homo sapiens, Mus musculus
Protein: PCSK9 (Q8NBP7) [Homo sapiens]
Function: malfunction (in addition to its effect on LDL-cholesterol, PCSK9 deficiency may protect against cardiovascular disease by reducing postprandial triglyceridemia: PCSK9-deficient mice show a dramatically decreased postprandial triglyceridemia compared with their wild-type littermates. Intestinal triglyceride output is not quantitatively modified by PCSK9 deletion. PCSK9-/- mice present with a significant reduction of lymphatic apoB secretion compared to PCSK9+/+ mice. PCSK9-/- mice secrete larger triglyceride-rich lipoprotein than wild-type littermates. PCSK9-deficient mice have an increased ability to clear chylomicrons compared to wild-type littermates. The dramatic reduction of postprandial lipemia in PCSK9-/- mice results from the combination of various effects, including the intestinal secretion of larger chylomicrons, and their higher hepatic clearance rate) [Mus musculus]
Expression: up-regulated (PCSK9 is expressed throughout the entire small intestine and in enterocytes. PCSK9 is expressed almost exclusively in the epithelial barrier of the duodenum and ileum, both in enterocytes and goblet cells. PCSK9 is 160% upregulated by 0.01 mM pravastatin in CaCo-2 cells after exposure for 48 h) [Homo sapiens]; up-regulated (PCSK9 is expressed throughout the small intestine and colon, at a level which does not vary significantly along the intestinal cephalo-caudal axis, and which is similar to that in the liver) [Mus musculus]
Localisation: cytoplasm (epithelial cells, accumulates at the apical and basolateral sides of the cells) [Homo sapiens]
Source tissue: Caco-2 cell [Homo sapiens]; colon [Mus musculus]; enterocyte [Homo sapiens]; liver [Mus musculus]; small intestine [Mus musculus, Homo sapiens]
Names used: PCSK9 [Mus musculus, Homo sapiens]; proprotein convertase subtilisin kexin type 9 [Mus musculus, Homo sapiens]

Kourimate, S.; Chetiveaux, M.; Jarnoux, A.L.; Lalanne, F.; Costet, P. Cellular and secreted pro-protein convertase subtilisin/kexin type 9 catalytic activity in hepatocytes (2009), Atherosclerosis, 206, 134-140.
Organisms: Homo sapiens, Mus musculus
Protein: PCSK9 (Q8NBP7) [Homo sapiens]
Function: malfunction (at t = 585 min, PCSK9-/- hepatocytes exhibit 90% less activity than wild-type) [Mus musculus]; malfunction (cells with lower PCSK9 expression and secretion have a low density lipoprotein binding activity augmented by 200%) [Homo sapiens]; physiological function (high level of activity in wild-type PCSK9+/+ hepatocytes. At t = 585 min, the activity of 20 microg of total hepatocyte lysates is 360% higher than that of 10 microg of purified protein) [Mus musculus]
Expression: down-regulated (knockdown of PCSK9 expression in immortalized human hepatocytes using specific siRNA which results in a 38% and 53% decrease in PCSK9 protein quantity, respectively in cell lysates and culture media compared with controls) [Homo sapiens]
Source tissue: blood plasma [Mus musculus]; HEK-293 cell [Homo sapiens]; hepatocyte [Mus musculus, Homo sapiens]
Variants: D374Y (naturally occurring gain-of-function mutation, associated to hypercholesterolemia and premature atherosclerosisias. Has less effect on processing (49% maturation)) [Homo sapiens]; F216L (naturally occurring gain-of-function mutation, associated to hypercholesterolemia and premature atherosclerosisias. Is matured to the same extent than the wild type (67% maturation)) [Homo sapiens]; S127R (naturally occurring gain-of-function mutation, associated to hypercholesterolemia and premature atherosclerosisias. Strongly diminishes processing (21% maturation)) [Homo sapiens]; S386A (catalytically inactive, strongly diminishes processing (8% maturation)) [Homo sapiens]
Cloning: wild-type PCSK9 with a V5 epitope flag inserted into pcDNA3.1. PCSK9 mutants expressed in primary hepatocytes derived from PCSK9-/- mice [Homo sapiens]
Application: drug development (PCSK9 is a highly promising therapeutic target to lower low density lipoprotein-cholesterol and therefore prevent or reduce atherosclerosis) [Homo sapiens]
Names used: PCSK9 [Mus musculus, Homo sapiens]; pro-protein convertase subtilisin/kexin type 9 [Mus musculus, Homo sapiens]

Ni, Y.G.; Condra, J.H.; Orsatti, L.; Shen, X.; Di Marco, S.; Pandit, S.; Bottomley, M.J.; Ruggeri, L.; Cummings, R.T.; Cubbon, R.M.; Santoro, J.C.; Ehrhardt, A.; Lewis, D.; Fisher, T.S.; Ha, S.; Njimoluh, L.; Wood, D.D.; Hammond, H.A.; Wisniewski, D.; Volpari, C.; Noto, A.; Lo Surdo, P.; Hubbard, B.; Carfi, A. A proprotein convertase subtilisin-like/kexin type 9 (PCSK9) C-terminal domain antibody antigen-binding fragment inhibits PCSK9 internalization and restores low density lipoprotein uptake (2010), J. Biol. Chem., 285, 12882-12891.
Organisms: Homo sapiens
Protein: PCSK9 (Q8NBP7)
Substrates and products: low density lipoprotein receptor -> ?
Inhibitors (-): in HEK-293 and Hep-G2 cells, 1G08 fragment antigen binding reduces 50% the PCSK9-dependent inhibitory effects on low density lipoprotein uptake. 1G08 fragment antigen binding does not affect the PCSK9-low density lipoprotein receptor interaction but inhibits the internalization of PCSK9 in these cells. 1G08 fragment antigen binding binds a region of beta-strands encompassing Arg-549, Arg-580, Arg-582, Glu-607, Lys-609, and Glu-612 in the PCSK9 C-terminal domain. The membrane associated protein Annexin A2 does not affect 1G08-PCSK9 binding
IC50: at 20°C in 0.05 ml of buffer containing 10 mM Hepes, pH 7.4, 150 mM NaCl, 0.1 mM CaCl2, and 0.05% (w/v) bovine serum albumin: 0.0000048 mM with 1G08 fragment antigen binding, when wild-type expressed in HEK-293 cells, 0.0000150 mM with 1G08 fragment antigen binding, when wild-type expressed in Hep-G2 cells, 0.001 mM with 1G08 fragment antigen binding, when mutant R549A , mutant R580A/R582A and mutant E607A/K609A/E612N expressed in HEK-293 cells
Function: physiological function (PCSK9 binds to the low density lipoprotein receptor and leads to low density lipoprotein receptor degradation and inhibition of plasma low density lipoprotein cholesterol clearance. PCSK9 C-terminal domain contributes to its inhibition of low density lipoprotein receptor function mainly through its role in the cellular uptake of PCSK9 and low-density lipoprotein receptor complex)
Variants: E607A/K609A/E612N (mutation does not affect the overall integrity of the PCSK9 protein, shows similar cellular uptake potencies as the wild-type, impairs 1G08-PCSK9 binding); 1G08 fragment antigen binding fails to bind a truncated form of PCSK9 lacking the C-terminal domain. Lack of the C-terminal domain compromises the ability of PCSK9 to internalize into cells, and to inhibit low density lipoprotein uptake; R549A (mutation does not affect the overall integrity of the PCSK9 protein, shows similar cellular uptake potencies as the wild-type, impairs 1G08-PCSK9 binding); R580A/R582A (mutation does not affect the overall integrity of the PCSK9 protein, shows similar cellular uptake potencies as the wild-type, impairs 1G08-PCSK9 binding)
Subunits: monomer (1 * 75979, purified PCSK9, gel filtration. 1* 45708, purified PCSK9DELTAC, gel filtration)
Molecular weight: 75979 Da (1 * 75979, purified PCSK9, gel filtration. 1* 45708, purified PCSK9DELTAC, gel filtration)
Cloning: full-length and mutant PCSK9-V5-His proteins expressed in HEK-293 cells. Truncated PCSK9DELTAC (Gln-31-Ala-451) proteins with a C-terminal His tag expressed in Escherichia coli BL21 cells
Purification: gel filtration
Application: 1G08 fragment antigen binding represents a useful new tool for delineating the mechanism of PCSK9 uptake and low density lipoprotein receptor degradation
Names used: PCSK9; proprotein convertase subtilisin-like/kexin type 9

Lan, H.; Pang, L.; Smith, M.M.; Levitan, D.; Ding, W.; Liu, L.; Shan, L.; Shah, V.V.; Laverty, M.; Arreaza, G.; Zhang, Q.; Murgolo, N.J.; Hernandez, M.; Greene, J.R.; Gustafson, E.L.; Bayne, M.L.; Davis, H.R.; Hedrick, J.A. Proprotein convertase subtilisin/kexin type 9 (PCSK9) affects gene expression pathways beyond cholesterol metabolism in liver cells (2010), J. Cell. Physiol., 224, 273-281.
Organisms: Homo sapiens
Protein: PCSK9 (Q8NBP7)
Substrates and products: low density lipoprotein receptor + H2O -> ?
Function: physiological function (PCSK9-induced upregulation of cholesterol biosynthesis genes results from intracellular cholesterol starvation. PCSK9 affects metabolic pathways beyond cholesterol metabolism in Hep-G2 cells. Pathways that are presumably regulated by PCSK9 and are independent of its effects on cholesterol uptake include protein ubiquitination, xenobiotic metabolism, cell cycle, and inflammation and stress response)
Variants: D374Y (gain-of-function PCSK9, has a greater activity reducing low density lipoprotein receptor in Hep-G2 cells)
Cloning: wild type and mutant D374Y-FLAG expressed in Hep-G2 cells
Purification: at 4°C by binding to anti-FLAG M2 affinity gel
Names used: PCSK9; proprotein convertase subtilisin/kexin type 9

Chan, J.C.; Piper, D.E.; Cao, Q.; Liu, D.; King, C.; Wang, W.; Tang, J.; Liu, Q.; Higbee, J.; Xia, Z.; Di, Y.; Shetterly, S.; Arimura, Z.; Salomonis, H.; Romanow, W.G.; Thibault, S.T.; Zhang, R.; Cao, P.; Yang, X.P.; Yu, T.; Lu, M.; Retter, M.W.; Kwon, G.; Henne, K.; Pan, O.; Tsai, M.M.; Fuchslocher, B.; Yang, E.; Z, Z.h. A proprotein convertase subtilisin/kexin type 9 neutralizing antibody reduces serum cholesterol in mice and nonhuman primates (2009), Proc. Natl. Acad. Sci. USA, 106, 9820-9825.
Organisms: Homo sapiens, Macaca fascicularis, Mus musculus
Protein: PCSK9 (Q8NBP7) [Homo sapiens]
Substrates and products: low density lipoprotein receptor + H2O -> ? [Mus musculus, Macaca fascicularis, Homo sapiens]
Inhibitors (-): human monoclonal antibody against PCSK9, mAb1, inhibits PCSK9 binding to the low density lipoprotein receptor and attenuates PCSK9-mediated reduction in low density lipoprotein receptor protein levels, thereby increasing low density lipoprotein uptake. A combination of mAb1 with a statin increases low density lipoprotein receptor levels in Hep-G2 cells more than either treatment alone [Homo sapiens]; human monoclonal antibody against PCSK9, mAb1, inhibits PCSK9 binding to the low density lipoprotein receptor and attenuates PCSK9-mediated reduction in low density lipoprotein receptor protein levels, thereby increasing low density lipoprotein uptake. A single injection of mAb1 reduces serum LDL-C by 80%, and a significant decrease is maintained for 10 days [Macaca fascicularis]; human monoclonal antibody against PCSK9, mAb1, inhibits PCSK9 binding to the low density lipoprotein receptor and attenuates PCSK9-mediated reduction in low density lipoprotein receptor protein levels, thereby increasing low density lipoprotein uptake. In wild-type mice, mAb1 increases hepatic low density lipoprotein receptor protein levels ca. 2fold and lowers total serum cholesterol by up to 36% [Mus musculus]
Variants: D374Y (gain-of-function mutant, human monoclonal antibody mAb1 also blocks binding of PCSK9 to low density lipoprotein receptor in the mutant) [Homo sapiens]
Application: drug development (anti-PCSK9 antibodies may be effective therapeutics for treating hypercholesterolemia) [Mus musculus, Macaca fascicularis, Homo sapiens]
Names used: PCSK9 [Mus musculus, Macaca fascicularis, Homo sapiens]; proprotein convertase subtilisin/kexin type 9 [Mus musculus, Macaca fascicularis, Homo sapiens]

Davignon, J.; Dubuc, G. Statins and ezetimibe modulate plasma proprotein convertase subtilisin kexin-9 (PCSK9) levels (2009), Trans. Am. Clin. Climatol. Assoc., 120, 163-173.
Organisms: Homo sapiens
Protein: PCSK9 (Q8NBP7)
Expression: up-regulated (PCSK9 levels correlate with plasma cholesterol, LDL-C, triglycerides, fasting glucose, age and body mass index. In hypercholesterolemic patients, circulating PCSK9 is higher than in healthy volunteers, and increases with increasing statin dose, and further increased when ezetimibe is added. Ezetimibe treatment of Hep-G2 (hepatocytes) and Caco-2 (enterocytes) cells causes a slight increase in PCSK9 mRNA, but no significant rise in PCSK9 protein secretion, suggesting that these transformed cells are not ideal model cell lines)
Source tissue: blood plasma (in healthy volunteers, there is no significant difference in plasma PCSK9 measured between men and women)
Variants: A433T (is associated with a plasma PCSK9 concentration of 222 ng/ml); G365R (is associated with a plasma PCSK9 concentration of 205 ng/ml); Q190R (is associated with a plasma PCSK9 concentration of 55 ng/ml); R434W (is associated with a plasma PCSK9 concentration of 51 ng/ml); R46L (is associated with a plasma PCSK9 concentration of 51-59 ng/ml); R53V (is associated with a plasma PCSK9 concentration of 39 ng/ml)
Names used: PCSK9; proprotein convertase subtilisin kexin-9

Mousavi, S.A.; Berge, K.E.; Berg, T.; Leren, T.P. Affinity and kinetics of proprotein convertase subtilisin/kexin type 9 binding to low-density lipoprotein receptors on HepG2 cells (2011), FEBS J., 278, 2938-2950.
Organisms: Homo sapiens
Substrates and products: low density lipoprotein receptor + H2O -> ? (PCSK9 binding to cell surface low density lipoprotein receptor cannot be described by a simple bimolecular reaction. Data suggest the presence of two populations of binding site)
Variants: D374Y (naturally occurring gain-of-function mutant causes severe hypercholesterolemia); S127R (naturally occurring gain-of-function mutant causes severe hypercholesterolemia)
Cloning: expression in HEK293 cell

Zandberg, W.F.; Benjannet, S.; Hamelin, J.; Pinto, B.M.; Seidah, N.G. N-glycosylation controls trafficking, zymogen activation and substrate processing of proprotein convertases PC1/3 and subtilisin kexin isozyme-1 (2011), Glycobiology, 21, 1290-1300.
Organisms: Mus musculus
Substrates and products: proopiomelanocortin + H2O -> beta-lipotropic hormone + adrenocorticotropic hormone + ?
Inhibitors (-): (3S,4S,5S,6R)-2-([(2R,3S,4S,5S,6S)-3,5-dihydroxy-2-(hydroxymethyl)-6-methoxytetrahydro-2H-pyran-4-yl]amino)-6-(hydroxymethyl)tetrahydro-2H-thiopyran-3,4,5-triol (i.e. BJ-12-26-1, greatly reduces the processing of substrate proopiomelanocortin); (3S,4S,5S,6R)-2-([(2S,3S,4R,5S,6R)-4,5-dihydroxy-6-(hydroxymethyl)-2-methoxytetrahydro-2H-pyran-3-yl]amino)-6-(hydroxymethyl)tetrahydro-2H-thiopyran-3,4,5-triol (i.e. BJ-12-21-2, greatly reduces the processing of substrate proopiomelanocortin)
Post-translational modification: glycoprotein (mutation of N-glycosylation site N146 results in the decreased zymogen activation of proPC1/3 and virtually inhibits its secretion. Mutation of glycosylation site N618A mutation does not significantly affect zymogen activation. The presence, but not the exact structure, of N-glycans is crucial for proPC1/3 zymogen processing)
Variants: N146A (mutation results in the decreased zymogen activation of proPC1/3 and virtually inhibits its secretion); N374A (mutant is processed and secreted at nearly the same rate and with the same apparent molecular mass as wild-type. Residue N374 does not appear to bear an N-glycan); N618A (mutation does not significantly affect zymogen activation)
Cloning: expression in HEK293 cells
Names used: PC1/3

Du, F.; Hui, Y.; Zhang, M.; Linton, M.; Fazio, S.; Fan, D. A novel domain interaction regulates secretion of proprotein convertase subtilisin/kexin type 9 (2011), J. Biol. Chem., 286, 43054-43061.
Organisms: Homo sapiens, Mus musculus
Substrates and products: low density lipoprotein receptor + H2O -> ? (a discrete C-terminal protein fragment competes with full-length PCSK9 for binding to LDLR in vitro and attenuates PCSK9-mediated hypercholesterolemia in mice) [Mus musculus]; low density lipoprotein receptor + H2O -> ? (C-terminal domain of enzyme has a stronger affinity for substrate low density lipoprotein receptor than catalytic domain. A C-terminal deletion mutant does not mediate low density lipoprotein receptor degradation) [Homo sapiens]
Function: metabolism (an interaction between the prodomain and C-terminal domain regulates the secretion of PCSK9) [Homo sapiens]
Variants: deletion of prodomain residues 31-40, 41-50, or 51-60 does not affect the self-cleavage, secretion, or LDLR-degrading activity of PCSK9, whereas deletion of residues 61-70 abolishes all of these functions. Deletion of the entire C-terminal domain does not impair PCSK9 self-cleavage or secretion but completely abolishes LDLR-degrading activity. Deletion of any one or two of the C-terminal domain modules does not affect self-cleavage but influences secretion and LDLR-reducing activity. In cotransfection experiments, a secretion-defective prodomain deletion mutant is efficiently secreted in the presence of C-terminal domain deletion mutants due to the transfer of the prodomain from the cotransfected C-terminal domain mutant to the prodomain mutant [Homo sapiens]
Cloning: expression in HEK293T and HepG2 cells [Mus musculus, Homo sapiens]
Application: medicine (a discrete C-terminal protein fragment competes with full-length PCSK9 for binding to LDLR in vitro and attenuates PCSK9-mediated hypercholesterolemia in mice) [Mus musculus]

Pearlstein, R.; Hu, Q.; Zhou, J.; Yowe, D.; Levell, J.; Dale, B.; Kaushik, V.; Daniels, D.; Hanrahan, S.; Sherman, W.; Abel, R. New hypotheses about the structure-function of proprotein convertase subtilisin/kexin type 9: Analysis of the epidermal growth factor-like repeat A docking site using WaterMap (2010), Proteins, 78, 2571-2586.
Organisms: Homo sapiens
Substrates and products: low density lipoprotein receptor + H2O -> ?
KM: analysis of binding kinetics data for PCSK9 with full-length low density lipoprotein receptor ectodomain, and isolated EGF-A repeat of low density lipoprotein receptor. The fast k-on and entropically driven thermodynamics observed for PCSK9-EGF-A binding stem from the functional replacement of water occupying stable PCSK9 hydration sites. The relatively fast k-off observed for EGF-A unbinding stems from the limited displacement of solvent occupying unstable hydration sites. Conversely, the slower k-off observed for EGF-A and low density lipoprotein receptor unbinding from mutant D374Y stems from the destabilizing effects of this mutation on PCSK9 hydration sites, with a concomitant increase in the persistence of the bound complex
Variants: D374Y (mutant kinetic data show a slower k-off for substrate domain EGF-A and full-length low density lipoprotein receptor unbinding which stems from the destabilizing effects of this mutation on PCSK9 hydration sites, with a concomitant increase in the persistence of the bound complex)

Sun, H.; Samarghandi, A.; Zhang, N.; Yao, Z.; Xiong, M.; Teng, B.B. Proprotein convertase subtilisin/kexin type 9 interacts with apolipoprotein B and prevents its intracellular degradation, irrespective of the low-density lipoprotein receptor (2012), Arterioscler. Thromb. Vasc. Biol., 32, 1585-1595.
Organisms: Homo sapiens, Mus musculus, Mus musculus C57BL/6
Protein: PCSK9 (Q8NBP7) [Homo sapiens]; Pcsk9 (Q80W65) [Mus musculus, Mus musculus C57BL/6]
Function: physiological function (proprotein convertase subtilisin/kexin type 9 negatively regulates the low-density lipoprotein (LDL) receptor in hepatocytes and plays an important role in controlling circulating levels of LDL-cholesterol. It interacts with apolipoprotein B and prevents its intracellular degradation, irrespective of the low-density lipoprotein receptor, resulting in results in increased secretion of apoB-containing lipoproteins and increased levels of cholesterol and triacylglycerol. PCSK9/apoB interaction results in increased production of apoB, possibly through the inhibition of intracellular apoB degradation via the autophagosome/lysosome pathway. Role for the enzyme in shuttling between apoB and LDLR-receptor) [Homo sapiens, Mus musculus]
Source tissue: heart (gene expression but no enzyme protein content) [Mus musculus]; hepatocyte (primary) [Mus musculus]; kidney (gene expression but no enzyme protein content) [Mus musculus]; liver (highest gene expression level, enzyme protein content) [Mus musculus]; in LDL-receptor null mutant cells, gene expression and protein profiles, overview [Mus musculus]; small intestine (enzyme protein content) [Mus musculus]; spleen (low gene expression level, gene expression but no enzyme protein content) [Mus musculus]
Cloning: recombinant overexpression of the human enzyme in mouse LDL-receptor null mutant cells, expression and protein profiles, overview. Overexpression of PCSK9 increases plasma ApoB levels in an LDLR-independent fashion [Homo sapiens]
Names used: PCSK9 [Homo sapiens, Mus musculus]; proprotein convertase subtilisin/kexin type 9 [Homo sapiens, Mus musculus]

Schulz, R.; Schlueter, K.D.; Laufs, U. Molecular and cellular function of the proprotein convertase subtilisin/kexin type 9 (PCSK9) (2015), Basic Res. Cardiol., 110, 4.
Organisms: Homo sapiens, Mus musculus
Protein: PCSK9 (Q8NBP7) [Homo sapiens]; Pcsk9 (Q80W65) [Mus musculus]
Inhibitors (-): clinical antibody studies, with alirocumab and evolocumab, overview [Homo sapiens]
Function: malfunction (enzyme-knockout mice have more visceral adipose tissue. Enzyme-knockout mice carry more LDL receptor and less insulin in the pancreas, leading to hyperglycemia and glucose intolerance. beta-cell islets of enzyme-knockout mice inhibit signs of inflammation and apoptosis. This phenotype is modulated by gender and age) [Mus musculus]; malfunction (gain-of-function mutations of the enzyme are associated with hypercholesterolemia and increased risk of cardiovascular events, while loss-of-function mutations cause low-plasma LDL-C levels and a reduction of cardiovascular risk without known unwanted effects on individual health. Inhibition of PCSK9 alone and in addition to statins potently reduces serum LDL-C concentrations. Mutations of the enzyme leading to reduced expression and or function are associated with a reduced rate of coronary heart disease, myocardial infarction and overall cardiovascular events, an effect being more pronounced in colored as compared to white subjects) [Homo sapiens]; mutations in the EGF-A binding domain of the LDL receptor associated with familiar hypercholesterolemia increases enzyme PCSK9 binding. The formed PCSK9-LDL receptor complex is internalized again by clathrin-mediated endocytosis and the complex is then routed to the sorting endosome/lysosome. At acidic pH of the endosome/lysosome, an additional interaction between the ligand-binding domain of the LDL receptor and the C-terminal enzyme domain occurs and the enzyme remains bound to the LDL receptor, which fails to adopt a closed conformation which is required for LDL receptor recycling, mechanism, overview [Homo sapiens]; physiological function (the enzyme binds to LDL-C receptors in hepatocytes promoting its autocatalytic cleavage. Regulation of PCSK9 gene expression by a number of transcription factors or cofactors, overview) [Mus musculus]; physiological function (the enzyme is important for brain development, especially the cerebellum. The enzyme reduces the hepatic uptake of LDL-C by increasing the endosomal and lysosomal degradation of LDL receptors. The regulation of the enzyme, its molecular function in lipid homeostasis and the emerging evidence on the extra-hepatic effects of the enzyme. High enzyme concentrations downregulate LDLR expression and favor the formation of oxidized (ox)-LDL. Development of atherosclerosis involves endothelial cell apoptosis and accumulation of foam cells, both of which can be triggered by oxidized LDL-C (oxLDL-C). The enzyme binds to LDL-C receptors in hepatocytes promoting its autocatalytic cleavage. Regulation of PCSK9 gene expression by a number of transcription factors or cofactors, overview) [Homo sapiens]
Expression: down-regulated (cholesteryl ester transfer protein inhibitors downregulate PCSK9 and LDLR expression through decreases in SREBP2 expression in hepatocytes. Glitazones, rapamycine, berberine, and resistin cause a reduction of enzyme expression via HNF1alpha reduction. Reduction of enzyme expression can be achieved by peroxisome proliferator-activated receptor alpha and activation of sterolresponse element binding protein 2. In HepG2 cells, hyperinsulinemia decreases the enzyme expression, an effect which is also observed in post-menopausal obese women) [Homo sapiens]; in healthy men 24 h hyperinsulinemia does not alter plasma the enzyme concentrations, and the enzyme expression is similar in normal, pre- and Typ2-diabetic patients [Homo sapiens]; up-regulated (the enzyme is up-regulated during apoptosis of neurons. Statins and increase the transcription factor SREBP2, statins also the HNF1alpha expression, and fibrates increase PPAralpha, all leading to increased enzyme PCSK9 expression. Activation of enzyme expression can be mediated by activation of insulin receptors and subsequent activation of the sterolresponse element binding protein 1 and mammalian target of rapamycin pathways) [Homo sapiens]
Localisation: extracellular (secretion of the enzyme can be attenuated by annexin A2. Plasma concentration of the enzyme can be reduced by PPARalpha-dependent cleavage) [Homo sapiens]; Golgi apparatus (on its way through the Golgi and trans-Golgi complex, the enzyme co-localizes with the protein sortilin, in sortilin-knockout mice the plasma enzyme concentration is decreased, the protein-protein interaction is probably required for cellular secretion) [Mus musculus]; Golgi apparatus (on its way through the Golgi and trans-Golgi complex, the enzyme co-localizes with the protein sortilin, the protein-protein interaction is probably required for cellular secretion) [Homo sapiens]; the pro-form of the enzyme is synthesized in the endoplasmic reticulum. The binding of pro-PCSK9 to the low-density lipoprotein receptor in the endoplasmic reticulum supports the transport of the low-density lipoprotein receptor towards the Golgi complex. Trafficking of the pro-enzyme to the Golgi apparatus depends on the presence of the protein Sec24A. Within the Golgi, the pro-domain of the pro-enzyme is autocatalytically cleaved off, but remains non-covalently bound to the mature enzyme assisting the folding of the enzyme, and blocking its catalytic activity. Binding of pro-enzyme to the precursor form of the low-density lipoprotein receptor promotes PCSK9 autocatalytic cleavage [Homo sapiens, Mus musculus]
Source tissue: central nervous system [Homo sapiens, Mus musculus]; hepatocyte [Homo sapiens, Mus musculus]; intestine [Homo sapiens, Mus musculus]; liver [Homo sapiens, Mus musculus]; pancreatic beta cell [Homo sapiens, Mus musculus]; plasma [Homo sapiens, Mus musculus]
Post-translational modification: proteolytic modification (the pro-form of the enzyme is synthesized in the endoplasmic reticulum. The binding of pro-PCSK9 to the low-density lipoprotein receptor in the endoplasmic reticulum supports the transport of the low-density lipoprotein receptor towards the Golgi complex. Trafficking of the pro-enzyme to the Golgi apparatus depends on the presence of the protein Sec24A. Within the Golgi, the pro-domain of the pro-enzyme is autocatalytically cleaved off, but remains non-covalently bound to the mature enzyme assisting the folding of the enzyme, and blocking its catalytic activity. Binding of pro-enzyme to the precursor form of the low-density lipoprotein receptor promotes PCSK9 autocatalytic cleavage) [Homo sapiens, Mus musculus]
Variants: C678X (a loss-of-function mutation that abolishes the release of the enzyme from the endoplasmic reticulum) [Homo sapiens, Mus musculus]; S462P (a loss-of-function mutation that abolishes the release of the enzyme from the endoplasmic reticulum) [Homo sapiens, Mus musculus]
Application: diagnostics (plasma enzyme concentrations are predictive for 4-5 year major cardiovascular event rate, and enzyme serum concentrations correlate with cardiovascular risk) [Homo sapiens]; medicine (the proprotein convertase subtilisin/kexin type 9 has emerged as a promising treatment target to lower serum cholesterol, a major risk factor of cardiovascular diseases) [Homo sapiens, Mus musculus]
Names used: NARC-1 [Homo sapiens]; PCSK type 9 [Homo sapiens, Mus musculus]; PCSK9 [Homo sapiens, Mus musculus]; proprotein convertase subtilisin/kexin type 9 [Homo sapiens, Mus musculus]